Erythromycin Action Pathway (SMP0000250, PW000348)

Organism: Homo sapiens
Category: Metabolite Pathway / Drug Action

Reactions:
1. Adenosine triphosphate => Adenosine monophosphate + Pyrophosphate

Regulation:
Inhibition (-): Erythromycin [Cytoplasm]; Bacterial Ribosome (rplS) [Cytoplasm]; Erythromycin inhibits Bacterial Ribosome

Linked pathways:
Erythromycin inhibits Bacterial Ribosome

Proteins:
Bacterial Ribosome (rplS, P0A7K6)

Metabolites:
Adenosine monophosphate; Adenosine triphosphate; Erythromycin; Pyrophosphate

Description:
Erythromycin is a bacteriostatic macrolide antibiotic antibiotic that can be used for treating various bacterial infections by inhibiting the bacterial protein synthesis. Erythromycin is produced from Streptomyces erythreus. Erythromycin can bind to 50S ribosomal subunits near the donor site reversibly. Blocking tRNA can prevent the translocation of peptides, which lead to inhibition of bacterial protein synthesis.